UGP2 (UDP-glucose pyrophosphorylase 2)
Signalling relations curated in SPIKE. Organism: Homo sapiens.

- Upstream: ATR regulates (effect not stated) UGP2 by phosphorylation. Stokes et al (Comb Lab) [Stokes 2007, PMID 18077418]
- Interacts with: ARIH2 (IP) [PMID 16189514, 16713569]; UGP2 (Y2H) [PMID 16189514]; UGP2 (Y2H) [PMID 16189514]; PUF60 (IP) [PMID 17353931]; PCBP1 (IP) [PMID 16713569]